Gm5129: innate immunity interactions
Curated in InnateDB. Organism: Mus musculus.

- Complex of 45 interactors (physical association; Oasl1 dna, Irf7 dna, Fgl2 dna, Ccl5 dna, Edil3 dna, Hist1h2bb dna, Il10 dna, Rsad2 dna, Ccrn4l dna, Mx1 dna, Cd72 dna, Ifih1 dna, Cmpk2 dna, Zfp583 dna, Cbr2 dna, Oas3 dna, Mx2 dna, Gpr85 dna, Ifi27l2a dna, Bank1 dna, Olfr1230 dna, Oasl2 dna, Il27 dna, Stard6 dna, Ddx60 dna, Ddhd1 dna, Nusap1 dna, Nt5c3 dna, Rtp4 dna, Mrto4 dna, Cenpw dna, Htr2a dna, Siglec1 dna, Fbxo39 dna, Rad51 dna, Usp18 dna, Cdkn2c dna, Rdh14 dna, Plk1 dna, Ddx58 dna, Gm5129 dna, Dhx58 dna). chromatin immunoprecipitation assay, macrophage, bone marrow, PMID 22982991